Complex: Protein farnesyltransferase complex
Organism: Bos taurus
Complex Portal accession: CPX-2162
Also called: CAAX farnesyltransferase complex; FNTA-FNTB heterodimer; FNTA-FNTB complex; FTase complex; farnesyl-diphosphate:protein-cysteine farnesyltransferase
Assembly: Heterodimer.

Catalyzes the transfer of a 15-carbon lipid, the farnesyl moiety, from farnesyl pyrophosphate to a cysteine at the fourth position from the C-terminus of several proteins having the C-terminal sequence Cys-aliphatic-aliphatic-X (CaaX box). The hydrophobic farnesyl moiety aids membrane attachment of the target proteins which include many essential signal transduction proteins, including members of the Ras superfamily. Farnesylation is essential both for normal functioning of these proteins, and for the transforming activity of oncogenic mutants.

Properties: Consists of an alpha subunit thought to participate in a stable complex with the substrate and a beta subunit that binds the peptide substrate and a zinc ion. A Mg2+ ion is also required for its activity.

Gene Ontology: protein farnesyltransferase complex (GO:0005965); protein farnesyltransferase activity (GO:0004660)

Components:
- FNTA (Protein farnesyltransferase/geranylgeranyltransferase type-1 subunit alpha, UniProt P29702), 1 copy
- FNTB (Protein farnesyltransferase subunit beta, UniProt P49355), 1 copy

EC: 2.5.1.58
Rhea reactions: RHEA:13345
ChEMBL targets: CHEMBL2095178
Evidence: biological system reconstruction evidence based on orthology evidence used in manual assertion (ECO:0005544)